Mephenytoin
Mus musculus, Comparative Toxicogenomics Database, MeSH D008617

Mephenytoin results in decreased activity of protein:
- Cyp1b1, Cyp2a4, Cyp2b10, Cyp2c29, CYP2C9, Cyp2e1, Cyp3a11, CYP3A4 (PMID 18420780)
